Dihydroshikonofuran (cpd19405) in ModelSEED biochemistry

formula C16H20O3, charge 0, mass 260.0; SMILES CC(C)=CCCC1=CC(c2cc(O)ccc2O)OC1; InChIKey RLSJCCIBFMIPMJ-UHFFFAOYSA-N

KEGG C18135

Formed in:
- Geranylhy droquinone => Dihydroshikonofuran (rxn15915)
Consumed in:
- Dihydroshikonofuran <=> 2 H+ + Dihydroechinofuran (rxn15916)